protein phosphatase 1 regulatory subunit 27
KEGG ortholog K17566
Symbol: PPP1R27

Functional classification:
- KEGG Orthology (KO) > Brite Hierarchies > Protein families: metabolism > Protein phosphatases and associated proteins
- Protein phosphatases and associated proteins > Protein serine/threonine phosphatases > Phosphoprotein phosphatases (PPPs) > Protein phosphatase-1 > PP1-interacting proteins (PIPs)

Genes in model organisms:
- Homo sapiens (human): PPP1R27
- Mus musculus (house mouse): Ppp1r27
- Rattus norvegicus (rat): Ppp1r27
- Danio rerio (zebrafish): ppp1r27a, ppp1r27b

Cross-references:
- GO: 0004864

References:
- Hendrickx A et al. Docking motif-guided mapping of the interactome of protein phosphatase-1. Chem Biol 16:365-71 (2009) doi:10.1016/j.chembiol.2009.02.012
